# NR1H4 (nuclear receptor subfamily 1 group H member 4)

Organism: Homo sapiens
Source: CollecTRI
Content: signed transcription factor to target gene interactions collected from curated and text-mined resources

Activated targets (41):
- SCARB1 (scavenger receptor class B member 1): ExTRI, GEREDB, TRRUST; PMID 16168958, 19620049, 19996107, 20956002, 22540009
- ABCA1 (ATP binding cassette subfamily A member 1): GEREDB; PMID 10968783
- CDX2 (caudal type homeobox 2): GEREDB; PMID 20104269
- UGT1A3 (UDP glucuronosyltransferase family 1 member A3): ExTRI, GEREDB; PMID 20189675
- FMO3 (flavin containing dimethylaniline monoxygenase 3): ExTRI, NTNU curated; PMID 24007921
- NR0B2 (nuclear receptor subfamily 0 group B member 2): DoRothEA-A, ExTRI, NTNU curated; PMID 11030332, 11518759, 11705994, 15692145, 15817812, 18842595, 20185821, 22345554, 22683342, 23546875, 23607861, 24498423
- SLC1A5 (solute carrier family 1 member 5): ExTRI, NTNU curated; PMID 16197915
- STK11 (serine/threonine kinase 11): TRRUST; PMID 22265968
- NR1I2 (nuclear receptor subfamily 1 group I member 2): GEREDB, TRRUST; PMID 16682417, 21476904
- ABCB11 (ATP binding cassette subfamily B member 11): DoRothEA-A, ExTRI, GEREDB, HTRI, NTNU curated, TRRUST; PMID 11387316, 11870371, 12052824, 12135489, 15471871, 16371446, 16819395, 17135343, 18270374, 18668687, 19833092, 22345554 and 1 more
- ABCB4 (ATP binding cassette subfamily B member 4): GEREDB, NTNU curated, SIGNOR, TRRUST; PMID 14527955, 20422497
- DCN (decorin): ExTRI, GEREDB, TRRUST; PMID 18514055
- ICAM1 (intercellular adhesion molecule 1): ExTRI, NTNU curated; PMID 15817812
- FOXM1 (forkhead box M1): GEREDB; PMID 19998409
- CCL2 (C-C motif chemokine ligand 2): CytReg; PMID 26474702
- DGKQ (diacylglycerol kinase theta): GOA; PMID 23767959
- VEGFA (vascular endothelial growth factor A): TRRUST; PMID 21364590
- SULT1C4 (sulfotransferase family 1C member 4): ExTRI, NTNU curated; PMID 24335393
- RELA (RELA proto-oncogene, NF-kB subunit): TRRUST; PMID 21364590
- FABP6 (fatty acid binding protein 6): DoRothEA-A, ExTRI, NTNU curated, TRRUST; PMID 10334992, 10514450, 10753890, 12479580, 15935148
- NOS3 (nitric oxide synthase 3): ExTRI, GEREDB; PMID 18006476
- MMP9 (matrix metallopeptidase 9): GEREDB; PMID 19150878
- SLC2A4 (solute carrier family 2 member 4): ExTRI, GEREDB, NTNU curated; PMID 16670091, 18769028
- KRT13 (keratin 13): ExTRI, TRRUST; PMID 21619550
- INS (insulin): ExTRI, TRRUST; PMID 16670091, 20060466
- ALAS1 (5'-aminolevulinate synthase 1): ExTRI, GEREDB; PMID 17975826
- NFKB1 (nuclear factor kappa B subunit 1): TRRUST; PMID 21364590
- MUC2 (mucin 2, oligomeric mucus/gel-forming): GEREDB; PMID 20104269
- NDRG2 (NDRG family member 2): ExTRI, NTNU curated; PMID 23056173, 23541942
- PPARGC1A (PPARG coactivator 1 alpha): ExTRI, NTNU curated; PMID 21493670
- PLTP (phospholipid transfer protein): ExTRI, NTNU curated, TRRUST; PMID 10998425, 11867625, 12454263, 22683342
- KNG1 (kininogen 1): ExTRI, GEREDB; PMID 12761213
- VIPR1 (vasoactive intestinal peptide receptor 1): ExTRI, GEREDB; PMID 16037943
- GSTA2 (glutathione S-transferase alpha 2): ExTRI, NTNU curated; PMID 24007921
- FASN (fatty acid synthase): ExTRI, NTNU curated; PMID 16957179
- FGF19 (fibroblast growth factor 19): ExTRI, GEREDB, IntAct; PMID 12815072, 16213224, 16269825, 17823457, 18179175, 19085950, 19237543, 19346330, 20233723, 20531290, 24321096
- HSD3B2 (hydroxy-delta-5-steroid dehydrogenase, 3 beta- and steroid delta-isomerase 2): ExTRI, GEREDB, TRRUST; PMID 19059462
- PCK2 (phosphoenolpyruvate carboxykinase 2, mitochondrial): GEREDB; PMID 15564327
- NR5A2 (nuclear receptor subfamily 5 group A member 2): ExTRI, GEREDB; PMID 11030331, 11518759
- FETUB (fetuin B): GEREDB; PMID 17655523
- APOA5 (apolipoprotein A5): ExTRI, GEREDB; PMID 12709436, 19496086

Repressed targets (29):
- ABCC4 (ATP binding cassette subfamily C member 4 (PEL blood group)): ExTRI, TRRUST; PMID 21296199, 22291955
- ACACA (acetyl-CoA carboxylase alpha): GEREDB; PMID 15899888
- ACTG2 (actin gamma 2, smooth muscle): GEREDB; PMID 15860571
- APOC3 (apolipoprotein C3): ExTRI, GEREDB; PMID 12891557, 15047603
- CCND1 (cyclin D1): ExTRI, NTNU curated; PMID 18981289
- COL1A1 (collagen type I alpha 1 chain): GEREDB; PMID 15521018, 15860571
- CRP (C-reactive protein): GEREDB; PMID 19118524
- CYP7A1 (cytochrome P450 family 7 subfamily A member 1): ExTRI, GEREDB, TRRUST; PMID 10334992, 10673288, 10753890, 11518759, 12062085, 14684751, 15817812, 17054913, 17135343, 17690173, 17720959, 18323469 and 8 more
- EDN1 (endothelin 1): ExTRI, GEREDB, TRRUST; PMID 16357303, 18006476
- HNF4A (hepatocyte nuclear factor 4 alpha): GEREDB; PMID 11535594
- IL1B (interleukin 1 beta): ExTRI, GEREDB; PMID 19864602
- IL2 (interleukin 2): GEREDB; PMID 19864602
- IL6 (interleukin 6): ExTRI, GEREDB, NTNU curated; PMID 18981289, 19028791, 19118524, 19864602
- MTTP (microsomal triglyceride transfer protein): GEREDB; PMID 15337761, 20699090
- NOS2 (nitric oxide synthase 2): GEREDB; PMID 18029909
- NR1H3 (nuclear receptor subfamily 1 group H member 3): GEREDB; PMID 10360171
- PCSK9 (proprotein convertase subtilisin/kexin type 9): GEREDB; PMID 18298956
- PKLR (pyruvate kinase L/R): GEREDB; PMID 15899888
- PON1 (paraoxonase 1): ExTRI, GEREDB; PMID 16269825, 16284190
- PTGS2 (prostaglandin-endoperoxide synthase 2): GEREDB; PMID 18029909
- SLC10A1 (solute carrier family 10 member 1): ExTRI, GEREDB; PMID 12483266, 21330447
- SLC10A2 (solute carrier family 10 member 2): ExTRI, GEREDB; PMID 15591588
- SPP1 (secreted phosphoprotein 1): ExTRI, GEREDB; PMID 19880446
- SREBF1 (sterol regulatory element binding transcription factor 1): ExTRI, GEREDB, NTNU curated; PMID 15146238, 15973435, 17660268, 19028791, 19496086, 20699090, 20699418
- THRSP (thyroid hormone responsive): GEREDB; PMID 15899888
- TIMP1 (TIMP metallopeptidase inhibitor 1): ExTRI, GEREDB; PMID 15860571
- TIMP2 (TIMP metallopeptidase inhibitor 2): GEREDB; PMID 15860571
- TNF (tumor necrosis factor): GEREDB; PMID 19028791, 19864602
- UGT2B4 (UDP glucuronosyltransferase family 2 member B4): DoRothEA-A, ExTRI, HTRI, TRRUST; PMID 12806625

Targets with no sign in the literature, counted as activated by default (65):
- ABCB1 (ATP binding cassette subfamily B member 1): ExTRI, NTNU curated; PMID 14527955, 24007921
- ABCC2 (ATP binding cassette subfamily C member 2): ExTRI; PMID 11706036, 24498169
- ABCC3 (ATP binding cassette subfamily C member 3): ExTRI; PMID 17127344, 21330447
- ABCG5 (ATP binding cassette subfamily G member 5): ExTRI; PMID 21319191
- ADH4 (alcohol dehydrogenase 4 (class II), pi polypeptide): ExTRI; PMID 23772048
- AGTR2 (angiotensin II receptor type 2): ExTRI, GEREDB; PMID 18006431
- AKR1B15 (aldo-keto reductase family 1 member B15): ExTRI; PMID 21081494
- AKR1C2 (aldo-keto reductase family 1 member C2): GEREDB; PMID 12393883
- APOA1 (apolipoprotein A1): ExTRI; PMID 11927623
- APOC2 (apolipoprotein C2): ExTRI; PMID 11579204, 12454263
- APOE (apolipoprotein E): ExTRI; PMID 12454263
- APOF (apolipoprotein F): ExTRI; PMID 24211198
- AQP2 (aquaporin 2): ExTRI; PMID 24464484
- ATP5F1A (ATP synthase F1 subunit alpha): ExTRI; PMID 23861371
- ATP8B1 (ATPase phospholipid transporting 8B1): ExTRI; PMID 16819395
- C3 (complement C3): ExTRI, NTNU curated; PMID 15590640
- CACNA1A (calcium voltage-gated channel subunit alpha1 A): ExTRI; PMID 22540009
- CARM1 (coactivator associated arginine methyltransferase 1): ExTRI; PMID 15471871, 16819395
- CD36 (CD36 molecule (CD36 blood group)): GEREDB; PMID 20949026
- CDKN2A (cyclin dependent kinase inhibitor 2A): ExTRI; PMID 24025864
- CETP (cholesteryl ester transfer protein): ExTRI, GEREDB; PMID 18562803
- CISH (cytokine inducible SH2 containing protein): ExTRI; PMID 22817871
- CTH (cystathionine gamma-lyase): ExTRI, NTNU curated; PMID 19418582
- CYP19A1 (cytochrome P450 family 19 subfamily A member 1): ExTRI; PMID 20026603
- CYP8B1 (cytochrome P450 family 8 subfamily B member 1): ExTRI; PMID 17720959, 18323469
- DDAH1 (dimethylarginine dimethylaminohydrolase 1): ExTRI; PMID 17065154
- DR1 (down-regulator of transcription 1): ExTRI; PMID 12660231
- FGFR1 (fibroblast growth factor receptor 1): ExTRI; PMID 21330447
- GSTK1 (glutathione S-transferase kappa 1): ExTRI; PMID 24321096
- HLA-DRB1 (major histocompatibility complex, class II, DR beta 1): ExTRI; PMID 20956002
- HPGDS (hematopoietic prostaglandin D synthase): ExTRI; PMID 24321096, 8901557
- KLF11 (KLF transcription factor 11): TRRUST; PMID 20060466
- LPA (lipoprotein(a)): ExTRI; PMID 21804189
- MCL1 (MCL1 apoptosis regulator, BCL2 family member): ExTRI; PMID 24041925
- ME3 (malic enzyme 3): ExTRI; PMID 21330447
- MED1 (mediator complex subunit 1): ExTRI; PMID 15187081
- MYD88 (MYD88 innate immune signal transduction adaptor): ExTRI; PMID 23372731
- NELFE (negative elongation factor complex member E): ExTRI; PMID 12401785
- NGF (nerve growth factor): ExTRI; PMID 9724805
- NISCH (nischarin): ExTRI; PMID 12519762, 16957179
- NR0B1 (nuclear receptor subfamily 0 group B member 1): ExTRI; PMID 12660231
- ORM1 (orosomucoid 1): ExTRI; PMID 23861371
- PDK4 (pyruvate dehydrogenase kinase 4): GEREDB; PMID 15721319
- PPARA (peroxisome proliferator activated receptor alpha): ExTRI; PMID 12554753
- PPARG (peroxisome proliferator activated receptor gamma): ExTRI; PMID 15973435, 21279417
- PPIG (peptidylprolyl isomerase G): ExTRI; PMID 19275551
- PSMD10 (proteasome 26S subunit, non-ATPase 10): ExTRI; PMID 23172628
- RARRES2 (retinoic acid receptor responder 2): ExTRI, NTNU curated; PMID 23507574
- RECK (reversion inducing cysteine rich protein with kazal motifs): ExTRI; PMID 24291500
- SDC1 (syndecan 1): GEREDB; PMID 12660231
- SLC22A7 (solute carrier family 22 member 7): ExTRI; PMID 15692145
- SLC51A (solute carrier family 51 member A): ExTRI; PMID 16357058, 17177110, 19059462
- SLC51B (SLC51 subunit beta): ExTRI; PMID 16251721, 16357058, 17177110
- SLC7A7 (solute carrier family 7 member 7): NTNU curated; PMID 19605523
- SLCO1B1 (solute carrier organic anion transporter family member 1B1): ExTRI; PMID 20827719
- SLCO1B3 (solute carrier organic anion transporter family member 1B3): ExTRI, GEREDB, NTNU curated, TRRUST; PMID 12055601, 16741617
- SQSTM1 (sequestosome 1): ExTRI; PMID 15905404, 22952826
- SULT2A1 (sulfotransferase family 2A member 1): ExTRI; PMID 11533040
- SUMO1 (small ubiquitin like modifier 1): ExTRI; PMID 23546875
- TMIE (transmembrane inner ear): ExTRI; PMID 22540009
- TNFRSF11B (TNF receptor superfamily member 11b): ExTRI; PMID 8171004
- TP53 (tumor protein p53): ExTRI; PMID 20185821
- UGT2B7 (UDP glucuronosyltransferase family 2 member B7): ExTRI; PMID 15821044
- VARS1 (valyl-tRNA synthetase 1): ExTRI; PMID 10792718
- WNT2 (Wnt family member 2): ExTRI; PMID 10952315
